# L-rhamnose mutarotase
KEGG ortholog K03534
Symbol: rhaM
EC: 5.1.3.32

## Reactions catalysed
  alpha-L-Rhamnose <=> beta-L-Rhamnose (R10819)

## Genes in model organisms
  Escherichia coli K-12 MG1655: rhaM
  Bacillus subtilis subsp. subtilis 168: yulD
